Pathway figure: The Interplay between the Renin Angiotensin System and Pacing Postconditioning Induced Cardiac Protection
Paper: The Interplay between the Renin Angiotensin System and Pacing Postconditioning Induced Cardiac Protection. Fawzi Babiker, et al. PLoS One. 2016;11(11):e0165777. PMC5096684, F6
Automatic matches of the figure's words to Homo sapiens gene names (unchecked): SLC33A1, AKT3, AKT2, ACE, MAPK1, AKT1, MAPK3

Caption: Ischemia/reperfusion induced cardiac injury characterized by impaired cardiac hemodynamics, increased infarct size and enhanced release of cardiac enzymes, LDH and CK, involved ACE and chymase mediated production of Ang II and reduced activation of ERK1/2 and AKT components of the RISK pathway. PPC on the other hand improved cardiac hemodynamic and attenuated infarct size and release of cardiac enzymes. PPC protection involved downstream signaling via the RISK pathway. Exogenous administration of Ang II or blockage of endogenous Ang II had a neutral effect on PPC mediated cardiac protection yet induced the RISK pathway. AT1 antagonist, irbesartan on the other hand abrogated the protective effects of PPC and attenuated the RISK pathway.
